F-box protein MAX2
KEGG ortholog K27701
Symbol: MAX2

[Functional classification]
* KEGG Orthology (KO) > Brite Hierarchies > Protein families: genetic information processing > Ubiquitin system
* Ubiquitin system > Ubiquitin ligases (E3) > Multi subunit type E3 > SCF complex > Target recognizing subunit (F-box)

[Genes in model organisms]
* Arabidopsis thaliana (thale cress): MAX2
* Oryza sativa japonica (Japanese rice): D3

[References]
* Mudgil Y et al. N-MYC down-regulated-like proteins regulate meristem initiation by modulating auxin transport and MAX2 expression. PLoS One 8:e77863 (2013) PMID:24223735
